An enzyme

Reaction
- 23S rRNA uridine1911/uridine1915/uridine1917 = 23S rRNA pseudouridine1911/pseudouridine1915/pseudouridine1917

Substrates
- 23S rRNA uridine1911/uridine1915/uridine1917

Products
- 23S rRNA pseudouridine1911/pseudouridine1915/pseudouridine1917

Name of this enzyme: 23S rRNA pseudouridine1911/1915/1917 synthase
EC 5.4.99.23
Class: Isomerases > Intramolecular transferases > Transferring other groups
Systematic name: 23S rRNA-uridine1911/1915/1917 uracil mutase
Also called: RluD; pseudouridine synthase RluD

Comment
- Pseudouridine synthase RluD converts uridines at positions 1911, 1915, and 1917 of 23S rRNA to pseudouridines. These nucleotides are located in the functionally important helix-loop 69 of 23S rRNA [1].

Orthologs
- 23S rRNA pseudouridine1911/1915/1917 synthase (rluD, K06180): Arabidopsis AT1G76050; E. coli rluD

History
- EC 5.4.99.23 created 2011

References
- Leppik M et al. Substrate specificity of the pseudouridine synthase RluD in Escherichia coli. FEBS J 274:5759-66 (2007) PMID:17937767
- Ejby M et al. Pseudouridylation of helix 69 of 23S rRNA is necessary for an effective translation termination. Proc Natl Acad Sci U S A 104:19410-5 (2007) PMID:18032607
- Sivaraman J et al. Crystal structure of the RluD pseudouridine synthase catalytic module, an enzyme  that modifies 23S rRNA and is essential for normal cell growth of Escherichia coli. J Mol Biol 335:87-101 (2004) PMID:14659742
- Wrzesinski J et al. Isolation and properties of Escherichia coli 23S-RNA pseudouridine 1911, 1915, 1917 synthase (RluD). IUBMB Life 50:33-7 (2000) PMID:11087118
